(1,4-alpha-D-glucosyl)n-glucosyl glucogenin (cpd24687) in ModelSEED biochemistry

formula C21H30NO12R2, charge 1; SMILES *[NH2+][C@@H](Cc1ccc(O[C@H]2O[C@H](CO)[C@@H](O[C@H]3O[C@H](CO)[C@@H](O)[C@H](O)[C@H]3O)[C@H](O)[C@H]2O)cc1)C(*)=O

MetaCyc CPD-7010

Formed in:
- GLUCOSYL-GLYCOGENIN + UDP-GLUCOSE <=> UDP + H+ + (1,4-alpha-D-glucosyl)n-glucosyl glucogenin (rxn24364, EC 2.4.1.186)
- UDP-glucose + GLUCOSYL-GLYCOGENIN <=> UDP + H+ + (1,4-alpha-D-glucosyl)n-glucosyl glucogenin (rxn45282)